Dentici-Novelli neurodevelopmental syndrome
KEGG disease H02659
Category: Congenital malformation

Dentici-Novelli neurodevelopmental syndrome is a severe neurodevelopmental disorder with microcephaly, bilateral cataract, epilepsy and simplified gyration. It has been reported that mutations in ZNF526 cause this disease.

Genes:
- ZNF526 (zinc finger protein 526)

Classification:
- Human diseases in ICD-11 classification > 20 Developmental anomalies > LD90  Conditions with disorders of intellectual development as a relevant clinical feature

Cross-references:
- ICD-11: LD90.Y
- OMIM: 619877

References:
- Dentici ML et al. Biallelic variants in ZNF526 cause a severe neurodevelopmental disorder with microcephaly, bilateral cataract, epilepsy and simplified gyration. J Med Genet 59:262-269 (2022) doi:10.1136/jmedgenet-2020-107430
